# AATGal transferase
KEGG ortholog K28014
Symbol: wbgY
EC: 2.7.8.-
